Monogalactosyldiacylglycerol (1-(9Z,12Z,15Z)-octadecatrienoyl,2-(4Z,7Z,10Z)-hexadecatrienoyl, 18:3(9Z,12Z,15Z)/16:3(4Z,7Z,10Z)) (cpd30385) in ModelSEED biochemistry

Formed in:
- H2O + Digalactosyldiacylglycerol (1-(9Z,12Z,15Z)-octadecatrienoyl,2-(4Z,7Z,10Z)-hexadecatrienoyl, 18:3(9Z,12Z,15Z)/16:3(4Z,7Z,10Z)) <=> Galactose + Monogalactosyldiacylglycerol (1-(9Z,12Z,15Z)-octadecatrienoyl,2-(4Z,7Z,10Z)-hexadecatrienoyl, 18:3(9Z,12Z,15Z)/16:3(4Z,7Z,10Z)) (rxn34911)
- 4 NADPH + O2 + Oxidizedferredoxin + Monogalactosyldiacylglycerol (1-(9Z,12Z,15Z)-octadecatrienoyl,2-(7Z,10Z)-hexadecadienoyl, 18:3(9Z,12Z,15Z)/16:2(7Z,10Z)) <=> 2 H2O + 4 NADP + Reducedferredoxin + Monogalactosyldiacylglycerol (1-(9Z,12Z,15Z)-octadecatrienoyl,2-(4Z,7Z,10Z)-hexadecatrienoyl, 18:3(9Z,12Z,15Z)/16:3(4Z,7Z,10Z)) (rxn34971)
- 4 NADPH + O2 + Oxidizedferredoxin + Monogalactosyldiacylglycerol (1-(9Z,12Z)-octadecadienoyl,2-(4Z,7Z,10Z)-hexadecatrienoyl, 18:2(9Z,12Z)/16:3(4Z,7Z,10Z)) <=> 2 H2O + 4 NADP + Reducedferredoxin + Monogalactosyldiacylglycerol (1-(9Z,12Z,15Z)-octadecatrienoyl,2-(4Z,7Z,10Z)-hexadecatrienoyl, 18:3(9Z,12Z,15Z)/16:3(4Z,7Z,10Z)) (rxn34982)
Consumed in:
- 4 NADPH + O2 + Oxidizedferredoxin + Monogalactosyldiacylglycerol (1-(9Z,12Z,15Z)-octadecatrienoyl,2-(4Z,7Z,10Z)-hexadecatrienoyl, 18:3(9Z,12Z,15Z)/16:3(4Z,7Z,10Z)) <=> 2 H2O + 4 NADP + Reducedferredoxin + Monogalactosyldiacylglycerol (1-(9Z,12Z,15Z)-octadecatrienoyl,2-(4Z,7Z,10Z,13Z)-hexadecatetraenoyl, 18:3(9Z,12Z,15Z)/16:4(4Z,7Z,10Z,13Z)) (rxn34972)